MNXR130740: reaction in the MetaNetX namespace

Reaction: ACC (MNXM166848) + Asn-Ala-Arg (MNXM167131) = Asn-Ala-Arg-ACC (MNXM167132) + H2O (WATER)
Not balanced or not checked.
Compounds:
- ACC (MNXM166848; sabiorkM:26889)
- Asn-Ala-Arg (MNXM167131; sabiorkM:26890), C13H25N7O5, charge 0, SMILES CC(N=C(O)C(N)CC(=N)O)C(O)=NC(CCCNC(=N)N)C(=O)O
- Asn-Ala-Arg-ACC (MNXM167132; sabiorkM:26891)
- H2O (WATER; mnx:WATER), H2O, charge 0, SMILES [H]O[H]
EC numbers: 3.4.21

The same reaction in each source database:
- SABIO-RK 11726: H2O + Asn-Ala-Arg-ACC = ACC + Asn-Ala-Arg
